Relations of Homo sapiens JPH1 in Comparative Toxicogenomics Database, through Pathway Commons
Pathway Commons computed the links between genes from records about chemicals. Many just mean that two genes share a chemical or a treatment in the cited papers.

JPH1 has its expression controlled by NOG [PMID 27188386].
JPH1 is affected by 17beta-estradiol [PMID 23019147, 31614463]; 3-methylcholanthrene [PMID 20348232]; 4,4'-sulfonyldiphenol [PMID 25912373]; Arsenic [PMID 32525701]; CGP 52608 [PMID 28238834]; Copper [PMID 20971185]; FR900359 [PMID 37730182]; N(alpha)-methyl-L-tryptophan [PMID 31054353]; aflatoxin B1 [PMID 27153756]; all-trans-retinoic acid [PMID 21934132]; aristolochic acid A [PMID 33212167]; atrazine [PMID 22378314]; benzo[a]pyrene [PMID 22316170, 27901495, 32234424]; bisphenol A [PMID 31601247]; butanal [PMID 26079696]; cisplatin [PMID 27594783]; coumarin [PMID 35688186]; cyclosporin A [PMID 20106945]; dorsomorphin [PMID 27188386]; doxorubicin [PMID 29803840]; methylmercury chloride [PMID 23179753]; paracetamol [PMID 29067470]; perfluorononanoic acid [PMID 32588087]; potassium chromate [PMID 22714537]; trichostatin A [PMID 24935251].
JPH1 is affected by valproic acid [PMID 23179753, 24383497, 25979313, 26272509, 27188386, 28001369 and 1 more]; vorinostat [PMID 27188386].
JPH1 is in a complex with AHR; RORA.